# Putative dehydrodolichyl diphosphate synthase (SRT1, YMR101C, UniProt Q03175); also called DEDOL-PP synthase

Organism: Saccharomyces cerevisiae S288C
EC: 2.5.1.87
General function: Involved in transferase activity, transferring alkyl or aryl (other than methyl) groups
Specific function: Could be a cis-prenyl transferase that adds multiple copies of isopentenyl pyrophosphate (ipp) to farnesyl pyrophosphate (FPP) to produce dehydrodolichyl diphosphate (DeDol- PP)

## Reactions
Farnesyl pyrophosphate + Isopentenyl pyrophosphate => di-trans, poly-cis-polyprenyl diphosphate (C80) + Pyrophosphate
Farnesyl pyrophosphate + Isopentenyl pyrophosphate <=> Pyrophosphate + geranylgeranyl diphosphate
Isopentenyl pyrophosphate + geranylgeranyl diphosphate <=> Pyrophosphate + pentaprenyl diphosphate + hydron
pentaprenyl diphosphate + Isopentenyl pyrophosphate <=> Pyrophosphate + hexaprenyl diphosphate
hexaprenyl diphosphate + Isopentenyl pyrophosphate + hydron <=> Pyrophosphate + heptaprenyl diphosphate
heptaprenyl diphosphate + Isopentenyl pyrophosphate <=> Pyrophosphate + octaprenyl diphosphate

## Pathways
Terpenoid backbone biosynthesis (PW002485); Terpenoid backbone biosynthesis (ec00900)

## Metabolites
Isopentenyl pyrophosphate; Pyrophosphate; Farnesyl pyrophosphate; nonaprenyl diphosphate; geranylgeranyl diphosphate; pentaprenyl diphosphate; hexaprenyl diphosphate; heptaprenyl diphosphate; octaprenyl diphosphate; decaprenyl diphosphate; undecaprenyl diphosphate; dodecaprenyl diphosphate; tridecaprenyl diphosphate; tetradecaprenyl diphosphate; pentadecaprenyl diphosphate; hexadecaprenyl diphosphate; heptadecaprenyl diphosphate; octadecaprenyl diphosphate; nonadecaprenyl diphosphate; icosaprenyl diphosphate; henicosaprenyl diphosphate; docosaprenyl diphosphate; hydron; di-trans, poly-cis-polyprenyl diphosphate (C80)

## Gene Ontology
Function: catalytic activity; transferase activity; transferase activity, transferring alkyl or aryl (other than methyl) groups

## References
PMID 9858571, PMID 9169872